JWS Online model yugi1


The SBML for this model was obtained from the BioModels database (BioModels ID: BIOMD0000000540) Biomodels notes: The time course of [F1,6BP] based on experimental data, for the varying concentrations of insulin (0.01 nM (blue) and 1 nM (green), as presented in Figure 6C (solid blue and green plot) of the reference publication, is reproduced here. The model as such reproduces the green plot (1 nM insulin). The model with 0.01 nM insulin concentration that was used to obtain the blue plot is provided as additional file (see below). JWS Online curation: This model was curated by reproducing the figures as described in the BioModels Notes. No additional changes were made.

Reconstruction of insulin signal flow from phosphoproteome and metabolome data.

  • Katsuyuki Yugi
  • Hiroyuki Kubota
  • Yu Toyoshima
  • Rei Noguchi
  • Kentaro Kawata
  • Yasunori Komori
  • Shinsuke Uda
  • Katsuyuki Kunida
  • Yoko Tomizawa
  • Yosuke Funato
  • Hiroaki Miki
  • Masaki Matsumoto
  • Keiichi I Nakayama
  • Kasumi Kashikura
  • Keiko Endo
  • Kazutaka Ikeda
  • Tomoyoshi Soga
  • Shinya Kuroda
Cell Rep 2014; 8 (4): 1171-1183
Abstract
Cellular homeostasis is regulated by signals through multiple molecular networks that include protein phosphorylation and metabolites. However, where and when the signal flows through a network and regulates homeostasis has not been explored. We have developed a reconstruction method for the signal flow based on time-course phosphoproteome and metabolome data, using multiple databases, and have applied it to acute action of insulin, an important hormone for metabolic homeostasis. An insulin signal flows through a network, through signaling pathways that involve 13 protein kinases, 26 phosphorylated metabolic enzymes, and 35 allosteric effectors, resulting in quantitative changes in 44 metabolites. Analysis of the network reveals that insulin induces phosphorylation and activation of liver-type phosphofructokinase 1, thereby controlling a key reaction in glycolysis. We thus provide a versatile method of reconstruction of signal flow through the network using phosphoproteome and metabolome data.

1.0 mole
1.0 litre
1.0 metre^(2.0)
1.0 metre
1.0 second
1.0 dimensionless
Compartments (id, dimensions, size)
default 3.0 1.0 volume
Species (id, initial quantity, compartment)
s1 PFKL 1.0 default
s10 Citrate 17.7476118652 default
s11 sa4_degraded 0.0 <substance_units>/volume default
s12 ALDO 1.0 default
s13 pPFKL 0.768939345 default
s14 sa8_degraded 0.0 <substance_units>/volume default
s15 sa7_degraded 0.0 <substance_units>/volume default
s16 sa5_degraded 0.0 <substance_units>/volume default
s17 sa6_degraded 0.0 <substance_units>/volume default
s18 sa9_degraded 0.0 <substance_units>/volume default
s19 sa10_degraded 0.0 <substance_units>/volume default
s2 FBPase 1.0 default
s20 sa13_degraded 0.0 <substance_units>/volume default
s21 sa3_degraded 0.0 <substance_units>/volume default
s22 F6P_proxy <assignment rule> substance default
s3 F6P 14.0774258421 default
s4 F1,6BP 104.07239819 default
s5 PEP 108.094519859 default
s6 Isocitrate 1.79487179487 default
s7 2-oxoglutarate 25.1885369533 default
s8 Malate 68.8788335846 default
s9 F2,6BP 1.0 default

Reactions (id, equation, then rate law)
re1 s22 > s4

s9 / (K_PFKL_f26bp + s9) * (K_PFKL_akg / (K_PFKL_akg + s7)) * (K_PFKL_pep / (K_PFKL_pep + s5)) * (K_PFKL_cit / (K_PFKL_cit + s10)) * (K_PFKL_icit / (K_PFKL_icit + s6)) * (K_PFKL_mal / (K_PFKL_mal + s8)) * (s13 / (K_PFKL_PHOS_S775 + s13)) * (Vf_PFKL * s22 / (K_PFKL_f6p + s22))
re10 s13 > s20

-k_pfkl_s775
re11 s3 > s21

-k_f6p
re2 s4 > s22

K_FBPase_f26bp / (K_FBPase_f26bp + s9) * (s10 / (K_FBPase_cit + s10)) * (Vf_FBPase * s4 / (K_FBPase_f16bp + s4))
re3 s4 > s11

k_ALDO * s4
re4 s8 > s14

-k_mal
re5 s7 > s15

-k_akg
re6 s5 > s16

-k_pep
re7 s6 > s17

-k_icit
re8 s9 > s18

-k_f26bp
re9 s10 > s19

-k_cit

Global parameters

Id Value
K_FBPase_cit 0.0211646 dimensionless
K_FBPase_f16bp 0.104089638 dimensionless
K_FBPase_f26bp 17.51744342 dimensionless
K_PFKL_PHOS_S775 6.283705757 dimensionless
K_PFKL_akg 24661.01154 dimensionless
K_PFKL_cit 41.30426029 dimensionless
K_PFKL_f26bp 1.282443082 dimensionless
K_PFKL_f6p 0.014114844 dimensionless
K_PFKL_icit 1784.508205 dimensionless
K_PFKL_mal 9.544729149 dimensionless
K_PFKL_pep 0.633518366 dimensionless
Vf_FBPase 9.932861302 dimensionless
Vf_PFKL 695063.7194 dimensionless
k_ALDO 0.008187906 dimensionless
k_akg -3.544494721 substance
k_cit -0.351935646 substance
k_f26bp -0.083430336 substance
k_f6p -0.930115636 dimensionless
k_icit -0.038210156 substance
k_mal 1.005530417 substance
k_pep 43.99195576 substance
k_pfkl_s775 -0.011384308 substance

Local parameters

Id Value Reaction

Assignment rules

s22 = s3

Rate rules

Algebraic rules

Trigger Assignments
gt(time, 30) k_cit = 0.306686777; k_f6p = 0.070387129; k_icit = 0.031674208; k_f26bp = -0.003055632; k_mal = 0.502765209; k_pep = -0.301659125; k_pfkl_s775 = 0.006730598; k_akg = 0.369532428
gt(time, 20) k_pep = -3.619909502; k_pfkl_s775 = 0.006730598; k_mal = 1.206636501; k_akg = 0.226244344; k_cit = 0.377073906; k_f6p = -0.165912519; k_icit = 0.031674208; k_f26bp = -0.032601514
gt(time, 15) k_akg = 1.085972851; k_cit = 0.452488688; k_f6p = -0.12066365; k_icit = -0.018099548; k_f26bp = 0.100115778; k_mal = 1.809954751; k_pfkl_s775 = 0.006730598; k_pep = -4.826546003
gt(time, 10) k_akg = 0.36199095; k_cit = 1.085972851; k_f6p = -1.055806938; k_icit = -0.038210156; k_mal = 3.921568627; k_pep = 9.049773756; k_pfkl_s775 = 0.006730598; k_f26bp = -0.050207413
gt(time, 5) k_akg = 0; k_cit = -0.211161388; k_f6p = 0.271493213; k_f26bp = 0.119075279; k_mal = -0.904977376; k_pep = -6.334841629; k_pfkl_s775 = 0.057596439; k_icit = -0.038210156
gt(time, 2) k_akg = -1.357466063; k_f6p = 1.357466063; k_icit = -0.038210156; k_f26bp = 0.028924455; k_mal = -1.508295626; k_pep = 7.54147813; k_pfkl_s775 = -0.011384308; k_cit = 0.351935646
gt(time, 45) k_akg = 0.369532428; k_cit = 0.306686777; k_icit = 0.031674208; k_f26bp = -0.003055632; k_mal = 0.502765209; k_pep = -0.301659125; k_pfkl_s775 = 0.00673059831429; k_f6p = 0.070387129